MNXR161701: Phospholipid: diacylglycerol acyltransferase (14:0/20:5(5Z,8Z,11Z,14Z,17Z)/14:0)

Reaction: 1,2-Diacyl-sn-glycerol(14:0/20:5(5Z,8Z,11Z,14Z,17Z)) + Phosphatidylethanolamine(16:1(9Z)/14:0) = Triacylglycerol (14:0/20:5(5Z,8Z,11Z,14Z,17Z)/14:0) + a 1-acyl-sn-glycero-3-phosphoethanolamine (n-C16:1)
Not balanced or not checked.

The same reaction in each source database:
- BiGG PLDAGAT_MYRS_EPA_MYRS_PE_11_c (Phospholipid: diacylglycerol acyltransferase (14:0/20:5(5Z,8Z,11Z,14Z,17Z)/14:0)): 1-Acyl-sn-glycero-3-phosphoethanolamine (n-C16:1) + Triacylglycerol (14:0/20:5(5Z,8Z,11Z,14Z,17Z)/14:0) = 1,2-Diacyl-sn-glycerol(14:0/20:5(5Z,8Z,11Z,14Z,17Z)) + Phosphatidylethanolamine(16:1(9Z)/14:0)
